Glutathione biosynthesis in Wigglesworthia glossinidia brevipalpis

Class: Sulfur metabolism

Sub-pathway: glutathione from L-cysteine and L-glutamate
Step 1 of 2: Glutamate--cysteine ligase, gene gshA (WIGBR2470), UniProt Q8D2V5, EC 6.3.2.2
  L-cysteine + L-glutamate + ATP = gamma-L-glutamyl-L-cysteine + ADP + phosphate + H(+) [RHEA:13285]
  Evidence for the pathway: by sequence model
Step 2 of 2: Glutathione synthetase, gene gshB (WIGBR1660), UniProt Q8D335, EC 6.3.2.3
  gamma-L-glutamyl-L-cysteine + glycine + ATP = glutathione + ADP + phosphate + H(+) [RHEA:13557]
  Cofactors: Mg(2+), Mn(2+)
  Evidence for the pathway: by sequence model
